Reaction: bleomycin A2 (MNXM1108223) + H(+) (MNXM1) + H2O (WATER) = deamido-bleomycin A2 (MNXM1132255) + NH4(+) (MNXM729302)
Mass and charge balanced.
Compounds:
- bleomycin A2 (MNXM1108223; chebi:3139), C55H84N17O21S3, charge 1, SMILES CC1=C(N)N=C([C@H](CC(N)=O)NC[C@H](N)C(N)=O)N=C1C(=O)N[C@H](C(=O)N[C@H](C)[C@@H](O)[C@H](C)C(=O)N[C@H](C(=O)NCCC1=NC(C2=NC(C(=O)NCCC[S+](C)C)=CS2)=CS1)[C@@H](C)O)[C@@H](O[C@@H]1O[C@@H](CO)[C@@H](O)[C@H](O)[C@@H]1O[C@H]1O[C@H](CO)[C@@H](O)[C@H](OC(N)=O)[C@@H]1O)C1=CNC=N1
- H(+) (MNXM1; mnx:PROTON), H, charge 1, SMILES [H+]
- H2O (WATER; mnx:WATER), H2O, charge 0, SMILES [H]O[H]
- deamido-bleomycin A2 (MNXM1132255; metacycM:CPD-22842), C55H83N16O22S3, charge 1, SMILES CC1=C(C(=O)N[C@H](C(=O)N[C@H](C)[C@@H](O)[C@H](C)C(=O)N[C@H](C(=O)NCCC2=NC(C3=NC(C(=O)NCCC[S+](C)C)=CS3)=CS2)[C@@H](C)O)[C@@H](O[C@@H]2O[C@@H](CO)[C@@H](O)[C@H](O)[C@@H]2O[C@H]2O[C@H](CO)[C@@H](O)[C@H](OC(N)=O)[C@@H]2O)C2=CNC=N2)N=C([C@H](CC(N)=O)NC[C@H]([NH3+])C(=O)[O-])N=C1N
- NH4(+) (MNXM729302; chebi:28938), H4N, charge 1, SMILES [H][N+]([H])([H])[H]

The same reaction in each source database:
- MetaCyc: bleomycin A2 + H2O => deamido-bleomycin A2 + ammonium

Names: bleomycin hydrolase
EC numbers: 3.4.22.40 (bleomycin hydrolase)
Source identifiers: MetaCyc RXN-21220
MetaNetX MNXR192969
